# Dilated cardiomyopathy
KEGG disease H00294
Category: Cardiovascular disease

Dilated cardiomyopathy (DCM) is a heart muscle disease characterised by dilation and impaired contraction of the left or both ventricles that results in progressive heart failure and sudden cardiac death from ventricular arrhythmia. Genetically inherited forms of DCM ("familial" DCM) have been identified in 25-35% of patients presenting with this disease, and the inherited gene defects are an important cause of "familial" DCM. The pathophysiology may be separated into two categories: defects in force generation and defects in force transmission. In cases where an underlying pathology cannot be identified, the patient is diagnosed with an "idiopathic" DCM. Current hypotheses regarding causes of "idiopathic" DCM focus on myocarditis induced by enterovirus and subsequent autoimmune myocardium impairments. Antibodies to the beta1-adrenergic receptor (beta1AR), which are detected in a substantial number of patients with "idiopathic" DCM, may increase the concentration of intracellular cAMP and intracellular Ca2+, a condition often leading to a transient hyper-performance of the heart followed by depressed heart function and heart failure.

[Genes]
(CMD1A/DCM-HH) LMNA (lamin A/C)
(CMD1C/CMD2L) LDB3 (LIM domain binding 3)
(CMD1D) TNNT2 (troponin T2, cardiac type)
(CMD1E) SCN5A (sodium voltage-gated channel alpha subunit 5)
(CMD1G) TTN (titin)
(CMD1I) DES (desmin)
(CMD1J) EYA4 (EYA transcriptional coactivator and phosphatase 4)
(CMD1L) SGCD (sarcoglycan delta)
(CMD1M) CSRP3 (cysteine and glycine rich protein 3)
(CMD1N) TCAP (titin-cap)
(CMD1O) ABCC9 (ATP binding cassette subfamily C member 9)
(CMD1P) PLN (phospholamban)
(CMD1R) ACTC1 (actin alpha cardiac muscle 1)
(CMD1S) MYH7 (myosin heavy chain 7)
(CMD1U) PSEN1 (presenilin 1)
(CMD1V) PSEN2 (presenilin 2)
(CMD1W) VCL (vinculin)
(CMD1X) FKTN (fukutin)
(CMD1Y) TPM1 (tropomyosin 1)
(CMD1Z) TNNC1 (troponin C1, slow skeletal and cardiac type)
(CMD1AA) ACTN2 (actinin alpha 2)
(CMD1BB) DSG2 (desmoglein 2)
(CMD1CC/CMD2M) NEXN (nexilin F-actin binding protein)
(CMD1DD) RBM20 (RNA binding motif protein 20)
(CMD1EE) MYH6 (myosin heavy chain 6)
(CMD1FF/CMD2A) TNNI3 (troponin I3, cardiac type)
(CMD1GG) SDHA (succinate dehydrogenase complex flavoprotein subunit A)
(CMD1HH) BAG3 (BAG cochaperone 3)
(CMD1II) CRYAB (crystallin alpha B)
(CMD1JJ) LAMA4 (laminin subunit alpha 4)
(CMD1KK) MYPN (myopalladin)
(CMD1LL) PRDM16 (PR/SET domain 16)
(CMD1MM) MYBPC3 (myosin binding protein C3)
(CMD1NN) RAF1 (Raf-1 proto-oncogene, serine/threonine kinase)
(CMD1OO) VEZF1 (vascular endothelial zinc finger 1)
(CMD1QQ) C10orf71 (chromosome 10 open reading frame 71)
(CMD2B) GATAD1 (GATA zinc finger domain containing 1)
(CMD2C) PPCS (phosphopantothenoylcysteine synthetase)
(CMD2D) RPL3L (ribosomal protein L3 like)
(CMD2E) JPH2 (junctophilin 2)
(CMD2F) BAG5 (BAG cochaperone 5)
(CMD2G) LMOD2 (leiomodin 2)
(CMD2H) GET3 (guided entry of tail-anchored proteins factor 3, ATPase)
(CMD2I) CAP2 (cyclase associated actin cytoskeleton regulatory protein 2)
(CMD2J) FLII (FLII actin remodeling protein)
(CMD2K) MYZAP (myocardial zonula adherens protein)
(CMD3B) DMD (dystrophin)
HLA-DRB1 (major histocompatibility complex, class II, DR beta 1)
HLA-DPA1 (major histocompatibility complex, class II, DP alpha 1)
HLA-DPB1 (major histocompatibility complex, class II, DP beta 1)
HLA-DQA1 (major histocompatibility complex, class II, DQ alpha 1)
HLA-DQB1 (major histocompatibility complex, class II, DQ beta 1)

[Pathways]
Calcium signaling pathway (hsa04020)
Cytoskeleton in muscle cells (hsa04820)
IGSF CAM signaling (hsa04517)

[Networks]
Calcium signaling (nt06528)
Cytoskeleton in muscle cells (nt06539)
Cornified envelope formation (nt06545)
IgSF CAM signaling (nt06546)

[Disease pathway maps]
Dilated cardiomyopathy (hsa05414)

[Parent group]
Dystrophinopathies

[Subgroups]
Left ventricular noncompaction
Dilated cardiomyopathy and hypergonadotropic hypogonadism (DCM-HH)

[Classification]
Human diseases in ICD-11 classification > 11 Diseases of the circulatory system > Diseases of the myocardium or cardiac chambers > BC43  Cardiomyopathy
Pathway-based classification of diseases > Signal transduction > nt06528  Calcium signaling
Pathway-based classification of diseases > Cellular process > nt06539  Cytoskeleton in muscle cells
Pathway-based classification of diseases > Cellular process > nt06546  IgSF CAM signaling
Pathway-based classification of diseases > Cellular process > nt06545  Cornified envelope formation

[Cross-references]
ICD-11: BC43.0
MeSH: D002311
OMIM: 115200 212112 601493 601494 601154 604145 604765 605362 606685 607482 607487 608569 609909 613424 613426 613694 613697 611407 611615 611878 611879 612158 612877 613122 613172 613252 613286 613642 613881 615184 615235 615248 615373 615396 615916 620247 621251 611880 614672 618189 619371 619492 619747 619897 620203 620462 620635 620894 621237 621261 302045

[References]
Fatkin D and Graham RM. Molecular mechanisms of inherited cardiomyopathies. Physiol Rev 82:945-80 (2002) doi:10.1152/physrev.00012.2002
Moolman-Smook JC et al. Molecular genetics of cardiomyopathy: changing times, shifting paradigms. Cardiovasc J S Afr 14:145-55 (2003)
Hershberger RE et al. Clinical and genetic issues in dilated cardiomyopathy: a review for genetics professionals. Genet Med 12:655-67 (2010) doi:10.1097/GIM.0b013e3181f2481f
Fatkin D et al. Missense mutations in the rod domain of the lamin A/C gene as causes of dilated cardiomyopathy and conduction-system disease. N Engl J Med 341:1715-24 (1999) PMID:10580070 [CMD1A]
McPherson E et al. Ovarian failure and dilated cardiomyopathy due to a novel lamin mutation. Am J Med Genet A 149A:567-72 (2009) PMID:19283854 [DCM-HH]
Vatta M et al. Mutations in Cypher/ZASP in patients with dilated cardiomyopathy and left ventricular non-compaction. J Am Coll Cardiol 42:2014-27 (2003) PMID:14662268 [CMD1C]
Kamisago M et al. Mutations in sarcomere protein genes as a cause of dilated cardiomyopathy. N Engl J Med 343:1688-96 (2000) PMID:11106718 [CMD1D CMD1S]
McNair WP et al. SCN5A mutation associated with dilated cardiomyopathy, conduction disorder, and arrhythmia. Circulation 110:2163-7 (2004) PMID:15466643 [CMD1E]
Gerull B et al. Mutations of TTN, encoding the giant muscle filament titin, cause familial dilated cardiomyopathy. Nat Genet 30:201-4 (2002) PMID:11788824 [CMD1G]
Li D et al. Desmin mutation responsible for idiopathic dilated cardiomyopathy. Circulation 100:461-4 (1999) PMID:10430757 [CMD1I]
Schonberger J et al. Mutation in the transcriptional coactivator EYA4 causes dilated cardiomyopathy and sensorineural hearing loss. Nat Genet 37:418-22 (2005) PMID:15735644 [CMD1J]
Tsubata S et al. Mutations in the human delta-sarcoglycan gene in familial and sporadic dilated cardiomyopathy. J Clin Invest 106:655-62 (2000) PMID:10974018 [CMD1L]
Mohapatra B et al. Mutations in the muscle LIM protein and alpha-actinin-2 genes in dilated cardiomyopathy and endocardial fibroelastosis. Mol Genet Metab 80:207-15 (2003) PMID:14567970 [CMD1M CMD1AA]
Hayashi T et al. Tcap gene mutations in hypertrophic cardiomyopathy and dilated cardiomyopathy. J Am Coll Cardiol 44:2192-201 (2004) PMID:15582318 [CMD1N]
Bienengraeber M et al. ABCC9 mutations identified in human dilated cardiomyopathy disrupt catalytic KATP channel gating. Nat Genet 36:382-7 (2004) PMID:15034580 [CMD1O]
Schmitt JP et al. Dilated cardiomyopathy and heart failure caused by a mutation in phospholamban. Science 299:1410-3 (2003) PMID:12610310 [CMD1P]
Olson TM et al. Actin mutations in dilated cardiomyopathy, a heritable form of heart failure. Science 280:750-2 (1998) PMID:9563954 [CMD1R]
Li D et al. Mutations of presenilin genes in dilated cardiomyopathy and heart failure. Am J Hum Genet 79:1030-9 (2006) PMID:17186461 [CMD1U CMD1V]
Olson TM et al. Metavinculin mutations alter actin interaction in dilated cardiomyopathy. Circulation 105:431-7 (2002) PMID:11815424 [CMD1W]
Murakami T et al. Fukutin gene mutations cause dilated cardiomyopathy with minimal muscle weakness. Ann Neurol 60:597-602 (2006) PMID:17036286 [CMD1X]
Olson TM et al. Mutations that alter the surface charge of alpha-tropomyosin are associated with dilated cardiomyopathy. J Mol Cell Cardiol 33:723-32 (2001) PMID:11273725 [CMD1Y]
Mogensen J et al. Severe disease expression of cardiac troponin C and T mutations in patients with idiopathic dilated cardiomyopathy. J Am Coll Cardiol 44:2033-40 (2004) PMID:15542288 [CMD1Z]
Posch MG et al. A missense variant in desmoglein-2 predisposes to dilated cardiomyopathy. Mol Genet Metab 95:74-80 (2008) PMID:18678517 [CMD1BB]
Hassel D et al. Nexilin mutations destabilize cardiac Z-disks and lead to dilated cardiomyopathy. Nat Med 15:1281-8 (2009) PMID:19881492 [CMD1CC]
Brauch KM et al. Mutations in ribonucleic acid binding protein gene cause familial dilated cardiomyopathy. J Am Coll Cardiol 54:930-41 (2009) PMID:19712804 [CMD1DD]
Carniel E et al. Alpha-myosin heavy chain: a sarcomeric gene associated with dilated and hypertrophic phenotypes of cardiomyopathy. Circulation 112:54-9 (2005) PMID:15998695 [CMD1EE]
Carballo S et al. Identification and functional characterization of cardiac troponin I as a novel disease gene in autosomal dominant dilated cardiomyopathy. Circ Res 105:375-82 (2009) PMID:19590045 [CMD1FF]
Levitas A et al. Familial neonatal isolated cardiomyopathy caused by a mutation in the flavoprotein subunit of succinate dehydrogenase. Eur J Hum Genet 18:1160-5 (2010) PMID:20551992 [CMD1GG]
Norton N et al. Genome-wide studies of copy number variation and exome sequencing identify rare variants in BAG3 as a cause of dilated cardiomyopathy. Am J Hum Genet 88:273-82 (2011) PMID:21353195 [CMD1HH]
Inagaki N et al. Alpha B-crystallin mutation in dilated cardiomyopathy. Biochem Biophys Res Commun 342:379-86 (2006) PMID:16483541 [CMD1II]
Knoll R et al. Laminin-alpha4 and integrin-linked kinase mutations cause human cardiomyopathy via simultaneous defects in cardiomyocytes and endothelial cells. Circulation 116:515-25 (2007) PMID:17646580 [CMD1JJ]
Meyer T et al. Novel mutations in the sarcomeric protein myopalladin in patients with dilated cardiomyopathy. Eur J Hum Genet 21:294-300 (2013) PMID:22892539 [CMD1KK]
Arndt AK et al. Fine mapping of the 1p36 deletion syndrome identifies mutation of PRDM16 as a cause of cardiomyopathy. Am J Hum Genet 93:67-77 (2013) PMID:23768516 [CMD1LL]
Daehmlow S et al. Novel mutations in sarcomeric protein genes in dilated cardiomyopathy. Biochem Biophys Res Commun 298:116-20 (2002) PMID:12379228 [CMD1MM]
Dhandapany PS et al. RAF1 mutations in childhood-onset dilated cardiomyopathy. Nat Genet 46:635-639 (2014) PMID:24777450 [CMD1NN]
Shi HY et al. VEZF1 loss-of-function mutation underlying familial dilated cardiomyopathy. Eur J Med Genet 66:104705 (2023) PMID:36657711 [CMD1OO]
Li Y et al. Frameshift variants in C10orf71 cause dilated cardiomyopathy in human, mouse, and organoid models. J Clin Invest 134:177172 (2024) PMID:38950288 [CMD1QQ]
Murphy RT et al. Novel mutation in cardiac troponin I in recessive idiopathic dilated cardiomyopathy. Lancet 363:371-2 (2004) PMID:15070570 [CMD2A]
Theis JL et al. Homozygosity mapping and exome sequencing reveal GATAD1 mutation in autosomal recessive dilated cardiomyopathy. Circ Cardiovasc Genet 4:585-94 (2011) PMID:21965549 [CMD2B]
Iuso A et al. Mutations in PPCS, Encoding Phosphopantothenoylcysteine Synthetase, Cause Autosomal-Recessive Dilated Cardiomyopathy. Am J Hum Genet 102:1018-1030 (2018) PMID:29754768 [CMD2C]
Ganapathi M et al. Bi-allelic missense disease-causing variants in RPL3L associate neonatal dilated cardiomyopathy with muscle-specific ribosome biogenesis. Hum Genet 139:1443-1454 (2020) PMID:32514796 [CMD2D]
Jones EG et al. Analysis of enriched rare variants in JPH2-encoded junctophilin-2 among Greater Middle Eastern individuals reveals a novel homozygous variant associated with neonatal dilated cardiomyopathy. Sci Rep 9:9038 (2019) PMID:31227780 [CMD2E]
Hakui H et al. Loss-of-function mutations in the co-chaperone protein BAG5 cause dilated cardiomyopathy requiring heart transplantation. Sci Transl Med 14:eabf3274 (2022) PMID:35044787 [CMD2F]
Ahrens-Nicklas RC et al. Disruption of cardiac thin filament assembly arising from a mutation in LMOD2: A novel mechanism of neonatal dilated cardiomyopathy. Sci Adv 5:eaax2066 (2019) PMID:31517052 [CMD2G]
Verhagen JMA et al. Biallelic Variants in ASNA1, Encoding a Cytosolic Targeting Factor of Tail-Anchored Proteins, Cause Rapidly Progressive Pediatric Cardiomyopathy. Circ Genom Precis Med 12:397-406 (2019) PMID:31461301 [CMD2H]
Aspit L et al. CAP2 mutation leads to impaired actin dynamics and associates with supraventricular tachycardia and dilated cardiomyopathy. J Med Genet 56:228-235 (2019) PMID:30518548 [CMD2I]
Ruijmbeek CW et al. Biallelic variants in FLII cause pediatric cardiomyopathy by disrupting cardiomyocyte cell adhesion and myofibril organization. JCI Insight 8:168247 (2023) PMID:37561591 [CMD2J]
Helio K et al. GRINL1A Complex Transcription Unit Containing GCOM1, MYZAP, and POLR2M Genes Associates with Fully Penetrant Recessive Dilated Cardiomyopathy. Front Genet 12:786705 (2021) PMID:34899865 [CMD2K]
Koopmann TT et al. Biallelic loss of LDB3 leads to a lethal pediatric dilated cardiomyopathy. Eur J Hum Genet 31:97-104 (2023) PMID:36253531 [CMD2L]
Bruyndonckx L et al. Childhood onset nexilin dilated cardiomyopathy: A heterozygous and a homozygous case. Am J Med Genet A 185:2464-2470 (2021) PMID:33949776 [CMD2M]
Muntoni F et al. Brief report: deletion of the dystrophin muscle-promoter region associated with X-linked dilated cardiomyopathy. N Engl J Med 329:921-5 (1993) PMID:8361506 [CMD3B]
Hiroi S et al. Polymorphisms in the SOD2 and HLA-DRB1 genes are associated with nonfamilial idiopathic dilated cardiomyopathy in Japanese. Biochem Biophys Res Commun 261:332-9 (1999) PMID:10425186 [HLA-DRB1]
